MNXR121723: reaction in the MetaNetX namespace

Reaction: D-glucose (MNXM1364061) + (-)-maackiain (MNXM734438) = Trifolirhizin (MNXM733493) + H2O (WATER)
Mass and charge balanced.
Compounds:
- D-glucose (MNXM1364061; chebi:4167), C6H12O6, charge 0, SMILES OC[C@H]1OC(O)[C@H](O)[C@@H](O)[C@@H]1O
- (-)-maackiain (MNXM734438; chebi:99), C16H12O5, charge 0, SMILES OC1=CC2=C(C=C1)[C@@H]1OC3=CC4=C(C=C3[C@@H]1CO2)OCO4
- Trifolirhizin (MNXM733493; chebi:9714), C22H22O10, charge 0, SMILES OC[C@H]1O[C@@H](OC2=CC3=C(C=C2)[C@@H]2OC4=CC5=C(C=C4[C@@H]2CO3)OCO5)[C@H](O)[C@@H](O)[C@@H]1O
- H2O (WATER; mnx:WATER), H2O, charge 0, SMILES [H]O[H]

The same reaction in each source database:
- MetaCyc RXN-4322: (-)-maackiain-3-O-glucoside + H2O => (-)-maackiain + D-glucopyranose
- ModelSEED rxn45247: H2O + Trifolirhizin = D-Glucose + (-)-Maackiain
